Pathway: IMP biosynthesis via de novo pathway
Organism: Gloeothece citriformis (strain PCC 7424) (Cyanothece sp. (strain PCC 7424))

Class: Purine metabolism

Sub-pathway: 5-amino-1-(5-phospho-D-ribosyl)imidazole from N(2)-formyl-N(1)-(5-phospho-D-ribosyl)glycinamide
Step 2 of 2: Phosphoribosylformylglycinamidine cyclo-ligase, gene purM (PCC7424_5338), UniProt B7KJK8, EC 6.3.3.1
  2-formamido-N(1)-(5-O-phospho-beta-D-ribosyl)acetamidine + ATP = 5-amino-1-(5-phospho-beta-D-ribosyl)imidazole + ADP + phosphate + H(+) [RHEA:23032]
  Location: Cytoplasm
  Evidence for the pathway: by sequence model

Sub-pathway: 5-formamido-1-(5-phospho-D-ribosyl)imidazole-4-carboxamide from 5-amino-1-(5-phospho-D-ribosyl)imidazole-4-carboxamide (10-formyl THF route)
Step 1 of 1: Bifunctional purine biosynthesis protein PurH, gene purH (PCC7424_3609), UniProt B7KGS0, EC 2.1.2.3, 3.5.4.10
  (6R)-10-formyltetrahydrofolate + 5-amino-1-(5-phospho-beta-D-ribosyl)imidazole-4-carboxamide = 5-formamido-1-(5-phospho-D-ribosyl)imidazole-4-carboxamide + (6S)-5,6,7,8-tetrahydrofolate [RHEA:22192]
  IMP + H2O = 5-formamido-1-(5-phospho-D-ribosyl)imidazole-4-carboxamide [RHEA:18445]
  Evidence for the pathway: by sequence model

Sub-pathway: IMP from 5-formamido-1-(5-phospho-D-ribosyl)imidazole-4-carboxamide
Step 1 of 1: Bifunctional purine biosynthesis protein PurH, gene purH (PCC7424_3609), UniProt B7KGS0, EC 2.1.2.3, 3.5.4.10
  (6R)-10-formyltetrahydrofolate + 5-amino-1-(5-phospho-beta-D-ribosyl)imidazole-4-carboxamide = 5-formamido-1-(5-phospho-D-ribosyl)imidazole-4-carboxamide + (6S)-5,6,7,8-tetrahydrofolate [RHEA:22192]
  IMP + H2O = 5-formamido-1-(5-phospho-D-ribosyl)imidazole-4-carboxamide [RHEA:18445]
  Evidence for the pathway: by sequence model
